Disease: GM1 gangliosidosis
KEGG disease H00281
Category: Inherited metabolic disorder, Lysosomal disease

GM1-gangliosidosis (GM1G) is an autosomal recessive lysosomal storage disorder caused by deficient beta-galactosidase activity. The enzymatic defect results in the accumulation of GM1 ganglioside in nervous tissues and a highly variable storage of keratan sulfate and glycopeptides in visceral and skeletal tissues. There are three main clinical variants, infantile (GM1G1), juvenile (GM1G2), and adult (GM1G3), categorized by severity of symptoms and variable residual enzymatic activity of beta-galactosidase.

[Genes]
* GLB1 (galactosidase beta 1)

[Pathways]
* Lysosome (hsa04142)
* Sphingolipid metabolism (hsa00600)
* Glycosaminoglycan degradation (hsa00531)
* Galactose metabolism (hsa00052)
* Other glycan degradation (hsa00511)
* Glycosphingolipid biosynthesis - ganglio series (hsa00604)

[Networks]
* Sphingolipid degradation (nt06014)
* Lysosome (nt06551)

[Parent group]
* Gangliosidosis
* Sphingolipidosis
* Lysosomal storage disease

[Classification]
* Human diseases in ICD-11 classification > 05 Endocrine, nutritional or metabolic diseases > Metabolic disorders > Inborn errors of metabolism > 5C56  Lysosomal diseases
* Pathway-based classification of diseases > Lipid/glycolipid metabolism > nt06014  Sphingolipid degradation
* Pathway-based classification of diseases > Cellular process > nt06551  Lysosome

[Comment]
* Morquio syndrome B is allelic to the various forms of GM1-gangliosidosis (see, H00123). Morquio syndrome B is characterized by skeletal dysplasia and corneal clouding. There is no central nervous system involvement and intelligence is normal.

[Cross-references]
* ICD-11: 5C56.00
* MeSH: D016537
* OMIM: 230500 230600 230650

[References]
* Heese BA. Current strategies in the management of lysosomal storage diseases. Semin Pediatr Neurol 15:119-26 (2008) doi:10.1016/j.spen.2008.05.005
* Hofer D et al. GM1 gangliosidosis and Morquio B disease: expression analysis of missense mutations affecting the catalytic site of acid beta-galactosidase. Hum Mutat 30:1214-21 (2009) doi:10.1002/humu.21031
* Suzuki Y. Chemical chaperone therapy for GM1-gangliosidosis. Cell Mol Life Sci 65:351-3 (2008) doi:10.1007/s00018-008-7470-2
